phenazepam
Carassius gibelio, Comparative Toxicogenomics Database, MeSH C017928

Effects on cell and tissue processes:
- phenazepam results in increased feeding behavior (PMID 29191862)
